Pathway figure: Significantly altered KEGG pathways in LAPST versus CPG group comparison
Paper: Novel Synergistic Probiotic Intervention: Transcriptomic and Metabolomic Analysis Reveals Ameliorative Effects on Immunity, Gut Barrier, and Metabolism of Mice during Salmonella typhimurium Infection. Muhammad Junaid, et al. Genes (Basel). 2024 Apr;15(4). PMC11050207, F4
Possible Homo sapiens genes, matched automatically to the figure's text: GRB2, MPL, FLNA, TNF, TRADD, TRAF2, MYD88, FAS, DAXX, TAB2, MAX, MEF2C, SKI, EIF4E, RHEB, MTOR, TSC2, BRCA1, RAC1, SYK, PCLO, RBL2, PTEN, BAD, MEI1

Caption: Significantly altered KEGG pathways in LAPST versus CPG group comparison. (A) MAPK signaling pathway DEGs expression patterns. (B) PI3K/Akt signaling pathway DEGs expression patterns. Red-highlighted genes indicate patterns of upregulated expression
